Amantadine in the Treatment of Sexual Inactivity in Schizophrenia Patients Taking Atypical Antipsychotics—The Pilot Case Series Study
Amantadine in the Treatment of Sexual Inactivity in Schizophrenia Patients Taking Atypical Antipsychotics—The Pilot Case Series Study. Marek Krzystanek, et al. Pharmaceuticals (Basel). 2021 Oct;14(10):947. PMC8539125, F1

A model of possible molecular mechanism of amantadine action at the level of brain dopaminergic signaling. Activation of presynaptic dopamine receptor D2 may reduce dopamine transporter 1 (DAT1) activity in response to high neurotransmitter and elevates dopamine level within synaptic cleft. D2 is a Gi-coupled receptor, its excitation causes an inhibition of the adenylyl cyclase (AC) activity, decreased cAMP production and finally silencing of protein kinase A (PKA)-dependent neuronal signaling pathway. Amantadine is also able to inhibit monoaminoxidase B (MAO-B) but it does support L-DOPA decar-boxylase (DCC) activity in the presynaptic neuron. DDC—L-DOPA decarboxylase; MAO-B—monoaminoxidase B; DAT—dopamine transporter; AC—adenyl cyclase; PKA—protein kinase A.
